Regulon: LiuR regulon
Organism: Rhodoferax ferrireducens DSM 15236
Source: RegPrecise 3
Regulator type: Transcription factor
Regulation mode: repressor
Size: 11 genes in 4 operons
Method: comparative genomics reconstruction; positions are relative to the first gene's start codon
Biological process: Branched-chain amino acid degradation
Regulator family: MerR
Regulator locus tag: Rfer_3843
Regulog: LiuR - Comamonadaceae

Regulated operons:
Operon liuR-liuA-cah-aceK-ivdA-ivdC
  Sites: ATTGACGTTTACGTAAAC at -92 (score 6.6); GTTTACGTAAACGTCAAT at -86 (score 5.3)
  liuR (Rfer_3843): Predicted transcriptional regulator LiuR of leucine degradation pathway, MerR family
  liuA (Rfer_3842): Isovaleryl-CoA dehydrogenase (EC 1.3.99.10); Acyl-CoA dehydrogenase, short-chain specific (EC 1.3.99.2)
  cah (Rfer_3841): Carbonic anhydrase (EC 4.2.1.1)
  aceK (Rfer_3840): Isocitrate dehydrogenase phosphatase (EC 2.7.11.5)/kinase (EC 3.1.3.-)
  ivdA (Rfer_3839): Acetyl-CoA C-acyltransferase (EC 2.3.1.16)
  ivdC (Rfer_3838): Isovaleryl-CoA dehydrogenase (EC 1.3.99.10); Acyl-CoA dehydrogenase, short-chain specific (EC 1.3.99.2)
Operon mcm
  Sites: ATTGACGTTTACGTAAAC at -91 (score 6.6); GTTTACGTAAACGTCAAG at -85 (score 5.1)
  mcm (Rfer_3612): Methylmalonyl-CoA mutase (EC 5.4.99.2)
Operon etfB-etfA-acdH
  Site: GTTGACGTGCACGTCAAC at -77 (score 5.5)
  etfB (Rfer_1957): Electron transfer flavoprotein, beta subunit
  etfA (Rfer_1958): Electron transfer flavoprotein, alpha subunit
  acdH (Rfer_1959): Acyl-CoA dehydrogenase (EC 1.3.99.3)
Operon paaH
  Sites: ATTGACGTTTACGTTAAC at -39 (score 6.5); GTTTACGTTAACGTCAAT at -33 (score 5.7)
  paaH (Rfer_2204): 3-hydroxyacyl-CoA dehydrogenase
